INSR
Type: protein
Organism: Homo sapiens
Identifier: P06213
Protein name: Insulin receptor

Targets:
INSR up-regulates DOK4 (indirect). PMID 12730241
INSR up-regulates DOK5 (indirect). PMID 12730241
INSR up-regulates the activity of GYS1 (indirect). PMID 10909964
INSR up-regulates GRB7 by binding. PMID 10803466
INSR up-regulates IRS2 by binding. PMID 7629118
INSR up-regulates SHC1 by binding. PMID 11075717
INSR up-regulates the activity of BLVRA by phosphorylation at Tyr228, Tyr198, Tyr291. PMID 15870194
INSR up-regulates the activity of CBL by phosphorylation at Tyr774, Tyr371, Tyr700. PMID 11997497
INSR up-regulates the activity of DOK1 by phosphorylation at Tyr398, Tyr362. PMID 11551902
INSR up-regulates the activity of FRS2 by phosphorylation. PMID 10650943
INSR up-regulates the activity of GAB1 by phosphorylation at Tyr242, Tyr472, Tyr447, Tyr659, Tyr285, Tyr627, Tyr589, Tyr373. PMID 10978177
INSR up-regulates the activity of INSR by phosphorylation at Tyr1190, Tyr1361, Tyr1185, Tyr1189, Tyr992, Tyr1355, Tyr999, Tyr1011. PMID 2449432, PMID 3166375
INSR up-regulates the activity of IRS1 by phosphorylation at Tyr612, Tyr632, Tyr989, Tyr896, Tyr941, Tyr465, Tyr1229. PMID 7651388, PMID 11416002, PMID 12220227
INSR up-regulates the activity of IRS4 by phosphorylation. PMID 25905389
INSR up-regulates the activity of KHDRBS1 by phosphorylation. PMID 11604231
INSR up-regulates the activity of PI3K (complex) by phosphorylation at Tyr607, Tyr368, Tyr580. PMID 8385099
INSR up-regulates the activity of PIK3R1 by phosphorylation at Tyr607, Tyr368, Tyr580. PMID 8385099
INSR up-regulates the activity of PTK2 by phosphorylation at Tyr576, Tyr577. PMID 9507031
INSR up-regulates the activity of PTPN1 by phosphorylation at Tyr66, Tyr153, Tyr152. PMID 11506178
INSR up-regulates PTPN6 by phosphorylation at Tyr536. PMID 7512963
INSR up-regulates the activity of SHC1 by phosphorylation at Tyr427. PMID 11075717
INSR down-regulates the activity of ADRB2 by phosphorylation at Tyr132, Tyr350, Tyr141, Tyr354. PMID 8557631
INSR down-regulates CALM1 by phosphorylation at Tyr100. PMID 3415247
INSR down-regulates CALM2 by phosphorylation at Tyr100. PMID 3415247
INSR down-regulates CALM3 by phosphorylation at Tyr100. PMID 3415247
INSR down-regulates the activity of IRS2 by phosphorylation at Tyr632, Tyr628. PMID 9195949
INSR down-regulates the activity of PTEN by phosphorylation at Tyr27, Tyr174. PMID 23995781
INSR acts, with unknown effect, on FABP4 by phosphorylation at Tyr20. PMID 1648089
INSR acts, with unknown effect, on PIK3R3 by phosphorylation at Tyr341. PMID 7542745